Relations of Homo sapiens SLCO1B1 in Comparative Toxicogenomics Database, through Pathway Commons (part 4 of 4)
Gene-to-gene relations here were derived automatically, often by joining two papers through a shared chemical. They need not mean that one gene acts on the other.

SLCO1B1 changes the state of SINHCAF [PMID 16479312, 32406909]; SIPA1L1 [PMID 16479312, 32406909]; SIRPB1 [PMID 16479312, 32406909]; SIRT1 [PMID 16479312, 25281835, 32406909]; SIVA1 [PMID 16479312, 32406909]; SIX1 [PMID 16479312, 32406909]; SIX4 [PMID 16479312, 32406909]; SKA1 [PMID 16479312, 32406909]; SKA2 [PMID 16479312, 32406909]; SKIC3 [PMID 16479312, 32406909]; SKP1 [PMID 16479312, 32406909]; SLC12A6 [PMID 16479312, 32406909]; SLC16A3 [PMID 16479312, 32406909]; SLC23A2 [PMID 16479312, 32406909]; SLC25A11 [PMID 16479312, 32406909]; SLC25A16 [PMID 16479312, 32406909]; SLC25A17 [PMID 16479312, 32406909]; SLC25A3 [PMID 16479312, 32406909]; SLC25A4 [PMID 16479312, 32406909]; SLC25A5 [PMID 16479312, 32406909]; SLC2A11 [PMID 16479312, 32406909]; SLC2A14 [PMID 16479312, 32406909]; SLC30A1 [PMID 16479312, 32406909]; SLC30A6 [PMID 16479312, 32406909]; SLC30A9 [PMID 16479312, 32406909].
SLCO1B1 changes the state of SLC35A3 [PMID 16479312, 32406909]; SLC35A5 [PMID 16479312, 32406909]; SLC38A2 [PMID 16479312, 32406909]; SLC39A10 [PMID 16479312, 32406909]; SLC39A11 [PMID 16479312, 32406909]; SLC39A14 [PMID 16479312, 32406909]; SLC4A2 [PMID 16534140, 18188457, 31299240]; SLC4A7 [PMID 16479312, 32406909]; SLC7A1 [PMID 16479312, 32406909]; SLC7A11 [PMID 16479312, 32406909]; SLIRP [PMID 16479312, 32406909]; SLK [PMID 16479312, 32406909]; SMAD2 [PMID 15580028, 24947867]; SMAD3 [PMID 15580028, 24947867]; SMAD4 [PMID 15580028, 24947867]; SMARCA5 [PMID 16479312, 32406909]; SMARCAD1 [PMID 16479312, 32406909]; SMARCC2 [PMID 16479312, 32406909]; SMC1A [PMID 16479312, 32406909]; SMC5 [PMID 16479312, 32406909]; SMCHD1 [PMID 16479312, 32406909]; SMDT1 [PMID 16479312, 32406909]; SMG1 [PMID 16479312, 32406909]; SMG1P3 [PMID 16479312, 32406909]; SMG7 [PMID 16479312, 32406909].
SLCO1B1 changes the state of SMIM12 [PMID 16479312, 32406909]; SMIM15 [PMID 16479312, 32406909]; SMIM22 [PMID 16479312, 32406909]; SMIM26 [PMID 16479312, 32406909]; SMIM30 [PMID 16479312, 32406909]; SMIM7 [PMID 16479312, 32406909]; SMURF2 [PMID 16479312, 32406909]; SNAI1 [PMID 16479312, 32406909]; SNAPC4 [PMID 16479312, 32406909]; SNCA [PMID 20150427, 24947867]; SNCB [PMID 16479312, 32406909]; SNF8 [PMID 16479312, 32406909]; SNHG1 [PMID 16479312, 32406909]; SNHG12 [PMID 16479312, 32406909]; SNHG17 [PMID 16479312, 32406909]; SNHG29 [PMID 16479312, 32406909]; SNHG32 [PMID 16479312, 32406909]; SNHG5 [PMID 16479312, 32406909]; SNHG6 [PMID 16479312, 32406909]; SNHG8 [PMID 16479312, 32406909]; SNRK [PMID 16479312, 32406909]; SNRNP48 [PMID 16479312, 32406909]; SNRNP70 [PMID 16479312, 32406909]; SNRPA [PMID 16479312, 32406909]; SNRPA1 [PMID 16479312, 32406909].
SLCO1B1 changes the state of SNRPB [PMID 16479312, 32406909]; SNRPB2 [PMID 16479312, 32406909]; SNRPC [PMID 16479312, 32406909]; SNRPD1 [PMID 16479312, 32406909]; SNRPD2 [PMID 16479312, 32406909]; SNRPD3 [PMID 16479312, 32406909]; SNRPE [PMID 16479312, 32406909]; SNRPF [PMID 16479312, 32406909]; SNRPG [PMID 16479312, 32406909]; SNU13 [PMID 16479312, 32406909]; SNX13 [PMID 16479312, 32406909]; SNX2 [PMID 16479312, 32406909]; SNX24 [PMID 16479312, 32406909]; SNX3 [PMID 16479312, 32406909]; SNX7 [PMID 16479312, 32406909]; SNX9 [PMID 16479312, 32406909]; SOCS5 [PMID 16479312, 32406909]; SOD1 [PMID 16479312, 31162603, 32406909]; SOD2 [PMID 16479312, 24712521, 25575725, 32406909]; SORL1 [PMID 16479312, 32406909]; SOS1 [PMID 16479312, 32406909]; SOS2 [PMID 16479312, 32406909]; SOX5 [PMID 16479312, 32406909]; SP1 [PMID 15661808, 18377872, 18419748, 20148354, 24947867]; SP4 [PMID 16479312, 32406909].
SLCO1B1 changes the state of SPAG4 [PMID 16479312, 32406909]; SPAG5 [PMID 16479312, 32406909]; SPAG9 [PMID 16479312, 32406909]; SPAST [PMID 16479312, 32406909]; SPC25 [PMID 16479312, 32406909]; SPECC1 [PMID 16479312, 32406909]; SPECC1L [PMID 16479312, 32406909]; SPEN [PMID 16479312, 32406909]; SPIDR [PMID 16479312, 32406909]; SPIN1 [PMID 16479312, 32406909]; SPIN3 [PMID 16479312, 32406909]; SPIRE1 [PMID 16479312, 32406909]; SPMIP4 [PMID 16479312, 32406909]; SPOP [PMID 16479312, 32406909]; SPOPL [PMID 16479312, 32406909]; SPR [PMID 16479312, 32406909]; SPTAN1 [PMID 16479312, 32406909]; SPTBN1 [PMID 16479312, 32406909]; SPTLC1 [PMID 16479312, 32406909]; SPTLC2 [PMID 16479312, 32406909]; SQOR [PMID 16479312, 32406909]; SRBD1 [PMID 16479312, 32406909]; SRCAP [PMID 16479312, 32406909]; SRCIN1 [PMID 16479312, 32406909]; SREBF2 [PMID 20728021, 24947867].
SLCO1B1 changes the state of SRFBP1 [PMID 16479312, 32406909]; SRGAP1 [PMID 16479312, 32406909]; SRGAP2 [PMID 16479312, 32406909]; SRGAP2B [PMID 16479312, 32406909]; SRGAP3 [PMID 16479312, 32406909]; SRGN [PMID 16479312, 32406909]; SRI [PMID 16479312, 32406909]; SRP14 [PMID 16479312, 32406909]; SRP9 [PMID 16479312, 32406909]; SRPK1 [PMID 16479312, 32406909]; SRSF1 [PMID 16479312, 32406909]; SRSF3 [PMID 16479312, 32406909]; SRSF7 [PMID 16479312, 32406909]; SRSF9 [PMID 16479312, 32406909]; SRXN1 [PMID 16479312, 32406909]; SSBP1 [PMID 16479312, 32406909]; SSH1 [PMID 16479312, 32406909]; SSR3 [PMID 16479312, 32406909]; SSR4 [PMID 16479312, 32406909]; ST13 [PMID 18655187, 24947867]; ST3GAL3 [PMID 16479312, 32406909]; ST8SIA4 [PMID 16479312, 32406909]; STAG2 [PMID 16479312, 32406909]; STAM [PMID 16479312, 32406909]; STAM-DT [PMID 16479312, 32406909].
SLCO1B1 changes the state of STAMBP [PMID 16479312, 32406909]; STARD3NL [PMID 16479312, 32406909]; STARD9 [PMID 16479312, 32406909]; STAT1 [PMID 16077199, 24947867]; STAT3 [PMID 22394507, 24947867]; STAU1 [PMID 16479312, 32406909]; STIL [PMID 16479312, 32406909]; STK10 [PMID 16479312, 32406909]; STK3 [PMID 16479312, 32406909]; STK32B [PMID 16479312, 32406909]; STK38L [PMID 16479312, 32406909]; STK4-DT [PMID 16479312, 32406909]; STMN1 [PMID 16479312, 32406909]; STOML2 [PMID 16479312, 32406909]; STRN [PMID 16479312, 32406909]; STRN3 [PMID 16479312, 32406909]; STS [PMID 16479312, 32406909]; STT3A [PMID 16479312, 32406909]; STXBP1 [PMID 16479312, 32406909]; STXBP3 [PMID 16479312, 32406909]; STYXL1 [PMID 16479312, 32406909]; SUB1 [PMID 16479312, 32406909]; SUCLG1 [PMID 16479312, 32406909]; SUCLG2 [PMID 16479312, 32406909]; SUGT1 [PMID 16479312, 32406909].
SLCO1B1 changes the state of SULT1E1 [PMID 20176623, 23959441]; SUMF2 [PMID 16479312, 32406909]; SUMO1 [PMID 16479312, 32406909]; SUMO2 [PMID 16479312, 32406909]; SUN1 [PMID 16479312, 32406909]; SUPT16H [PMID 16479312, 32406909]; SUPT4H1 [PMID 16479312, 32406909]; SURF2 [PMID 16479312, 32406909]; SVIL [PMID 16479312, 32406909]; SWI5 [PMID 16479312, 32406909]; SYAP1 [PMID 16479312, 32406909]; SYNE1 [PMID 16479312, 32406909]; SYNGR2 [PMID 16479312, 32406909]; SYNJ1 [PMID 16479312, 32406909]; SYNM [PMID 16479312, 32406909]; SYT1 [PMID 16479312, 32406909]; SYTL4 [PMID 16479312, 32406909]; SZT2 [PMID 16479312, 32406909]; TACC1 [PMID 16479312, 32406909]; TAF1A [PMID 16479312, 32406909]; TAF1B [PMID 16479312, 32406909]; TAF2 [PMID 16479312, 32406909]; TAF4B [PMID 16479312, 32406909]; TAF8 [PMID 16479312, 32406909]; TAF9B [PMID 16479312, 32406909].
SLCO1B1 changes the state of TAGLN2 [PMID 16479312, 32406909]; TALDO1 [PMID 16479312, 32406909]; TANC2 [PMID 16479312, 32406909]; TAOK1 [PMID 16479312, 32406909]; TARDBP [PMID 16479312, 29109149]; TASOR2 [PMID 16479312, 32406909]; TASP1 [PMID 16479312, 32406909]; TATDN1 [PMID 16479312, 32406909]; TATDN3 [PMID 16479312, 32406909]; TBC1D23 [PMID 16479312, 32406909]; TBC1D5 [PMID 16479312, 32406909]; TBC1D8B [PMID 16479312, 32406909]; TBCA [PMID 16479312, 32406909]; TBCB [PMID 16479312, 32406909]; TBCE [PMID 16479312, 32406909]; TBL1XR1 [PMID 16479312, 32406909]; TBPL1 [PMID 16479312, 32406909]; TCEA1 [PMID 16479312, 32406909]; TCF12 [PMID 16479312, 32406909]; TCF4 [PMID 15670774, 24947867]; TCF7L1 [PMID 16479312, 32406909]; TCHP [PMID 16479312, 32406909]; TCP11L2 [PMID 16479312, 32406909]; TEAD1 [PMID 16479312, 32406909]; TEAD4 [PMID 16479312, 32406909].
SLCO1B1 changes the state of TENM3 [PMID 16479312, 32406909]; TEP1 [PMID 16479312, 32406909]; TET1 [PMID 29681089, 31551408]; TET2 [PMID 16479312, 32406909]; TEX2 [PMID 16479312, 32406909]; TFAP2C [PMID 16479312, 32406909]; TG [PMID 20176623, 28644858]; TGFA [PMID 16479312, 22820758, 24555532, 29681089]; TGFB1 [PMID 7780149, 8157359, 11216681, 15744755, 24947867, 29681089]; TGFBRAP1 [PMID 16479312, 32406909]; TGIF1 [PMID 16479312, 32406909]; TGM2 [PMID 23117658, 24947867]; THNSL1 [PMID 16479312, 32406909]; THOC3 [PMID 16479312, 32406909]; THOC7 [PMID 16479312, 32406909]; THRA [PMID 20176623, 23402801]; THRB [PMID 20176623, 23402801, 29409039]; THUMPD2 [PMID 16479312, 32406909]; TIA1 [PMID 16479312, 32406909]; TIAL1 [PMID 16479312, 29109149]; TIAM1 [PMID 16479312, 32406909]; TIGAR [PMID 16479312, 32406909]; TIGD2 [PMID 16479312, 32406909]; TIMELESS [PMID 16479312, 23564645, 32406909, 36435412]; TIMM17A [PMID 16479312, 24315374].
SLCO1B1 changes the state of TIMM21 [PMID 16479312, 32406909]; TIMM23 [PMID 16479312, 24315374]; TIMMDC1 [PMID 16479312, 32406909]; TIMP1 [PMID 29681089, 29716632, 31743964]; TIPIN [PMID 16479312, 32406909]; TIPRL [PMID 16479312, 32406909]; TJP1 [PMID 16479312, 32406909]; TKT [PMID 16479312, 32406909]; TLK1 [PMID 16479312, 32406909]; TMA16 [PMID 16479312, 32406909]; TMA7 [PMID 16479312, 32406909]; TMBIM4 [PMID 16479312, 32406909]; TMCC3 [PMID 16479312, 32406909]; TMED2 [PMID 16479312, 32406909]; TMEM106C [PMID 16479312, 32406909]; TMEM116 [PMID 16479312, 32406909]; TMEM119 [PMID 16479312, 32406909]; TMEM126B [PMID 16479312, 32406909]; TMEM144 [PMID 16479312, 32406909]; TMEM147 [PMID 16479312, 32406909]; TMEM14A [PMID 16479312, 32406909]; TMEM14C [PMID 16479312, 32406909]; TMEM161A [PMID 16479312, 32406909]; TMEM18 [PMID 16479312, 32406909]; TMEM187 [PMID 16479312, 32406909].
SLCO1B1 changes the state of TMEM208 [PMID 16479312, 32406909]; TMEM216 [PMID 16479312, 32406909]; TMEM218 [PMID 16479312, 32406909]; TMEM219 [PMID 16479312, 32406909]; TMEM237 [PMID 16479312, 32406909]; TMEM256 [PMID 16479312, 32406909]; TMEM258 [PMID 16479312, 32406909]; TMEM262 [PMID 16479312, 32406909]; TMEM38B [PMID 16479312, 32406909]; TMEM39B [PMID 16479312, 32406909]; TMEM65 [PMID 16479312, 32406909]; TMEM70 [PMID 16479312, 32406909]; TMF1 [PMID 16479312, 32406909]; TMSB10 [PMID 16479312, 32406909]; TMX3 [PMID 16479312, 32406909]; TNC [PMID 16479312, 32406909]; TNF [PMID 8398164, 8886760, 9363475, 10919993, 14965870, 15613243 and 54 more]; TNFAIP3 [PMID 16479312, 32406909]; TNFAIP8L1 [PMID 16479312, 32406909]; TNFRSF11B [PMID 15593184, 24712521]; TNFSF10 [PMID 16479312, 32406909]; TNKS [PMID 16479312, 32406909]; TNKS2 [PMID 16479312, 32406909]; TNPO1 [PMID 16479312, 32406909]; TNPO3 [PMID 16479312, 32406909].
SLCO1B1 changes the state of TNRC18 [PMID 16479312, 32406909]; TNRC6A [PMID 16479312, 32406909]; TNS4 [PMID 16479312, 32406909]; TOMM22 [PMID 16479312, 32406909]; TOMM5 [PMID 16479312, 32406909]; TOMM6 [PMID 16479312, 32406909]; TOMM7 [PMID 16479312, 32406909]; TONSL [PMID 16479312, 32406909]; TOP2A [PMID 16479312, 32406909]; TOP2B [PMID 16479312, 32406909]; TOR1AIP1 [PMID 16479312, 32406909]; TP53 [PMID 12807757, 16479312, 19424582, 20199942, 22366412, 24947867 and 3 more]; TP53BP2 [PMID 16479312, 32406909]; TPCN1 [PMID 16479312, 32406909]; TPD52 [PMID 16479312, 32406909]; TPI1 [PMID 16479312, 32406909]; TPK1 [PMID 16479312, 32406909]; TPM3 [PMID 16479312, 32406909]; TPM4 [PMID 16479312, 32406909]; TPP2 [PMID 16479312, 32406909]; TPRKB [PMID 16479312, 32406909]; TPT1 [PMID 16479312, 32406909]; TPX2 [PMID 16479312, 32406909]; TRADD [PMID 16077199, 24947867]; TRANK1 [PMID 16479312, 32406909].
SLCO1B1 changes the state of TRAPPC10 [PMID 16479312, 32406909]; TRAPPC2L [PMID 16479312, 32406909]; TRAPPC5 [PMID 16479312, 32406909]; TRAPPC8 [PMID 16479312, 32406909]; TRHDE [PMID 16479312, 32406909]; TRIM25 [PMID 16479312, 32406909]; TRIM28 [PMID 16479312, 32406909]; TRIM38 [PMID 16479312, 32406909]; TRIM5 [PMID 16479312, 32406909]; TRIM67 [PMID 16479312, 32406909]; TRIM69 [PMID 16479312, 32406909]; TRIM9 [PMID 16479312, 32406909]; TRIO [PMID 16479312, 32406909]; TRIP11 [PMID 16479312, 32406909]; TRIP12 [PMID 16479312, 32406909]; TRMT112 [PMID 16479312, 32406909]; TRPS1 [PMID 16479312, 32406909]; TRRAP [PMID 16479312, 32406909]; TRUB1 [PMID 16479312, 32406909]; TSG101 [PMID 16479312, 32406909]; TSLP [PMID 18049884, 29681089, 31743964]; TSPO [PMID 16479312, 32406909]; TSR2 [PMID 16479312, 32406909]; TTC1 [PMID 16479312, 32406909]; TTC23 [PMID 16479312, 32406909].
SLCO1B1 changes the state of TTC28 [PMID 16479312, 32406909]; TTC33 [PMID 16479312, 32406909]; TTLL5 [PMID 16479312, 32406909]; TTR [PMID 16601080, 18161906, 19033396, 20176623, 20804816]; TUBA1B [PMID 16479312, 32406909]; TUBA1C [PMID 16479312, 32406909]; TUBA3C [PMID 16479312, 32406909]; TUBB [PMID 16479312, 32406909]; TUBB4A [PMID 16479312, 32406909]; TUBB4B [PMID 16479312, 32406909]; TUBGCP3 [PMID 16479312, 32406909]; TUSC2 [PMID 16479312, 32406909]; TXLNB [PMID 16479312, 32406909]; TXN [PMID 16479312, 32406909]; TXNDC9 [PMID 16479312, 32406909]; TXNL1 [PMID 16479312, 19349280]; TXNL4A [PMID 16479312, 32406909]; TXNRD1 [PMID 16479312, 32406909]; TYSND1 [PMID 16479312, 32406909]; TYW1 [PMID 16479312, 32406909]; UACA [PMID 16479312, 32406909]; UBA1 [PMID 21798748, 24947867]; UBA2 [PMID 16479312, 32406909]; UBA52 [PMID 16479312, 32406909]; UBALD2 [PMID 16479312, 32406909].
SLCO1B1 changes the state of UBAP2L [PMID 16479312, 32406909]; UBB [PMID 16479312, 32406909]; UBE2B [PMID 16479312, 32406909]; UBE2C [PMID 16479312, 32406909]; UBE2D2 [PMID 16479312, 32406909]; UBE2E1 [PMID 16479312, 32406909]; UBE2E2 [PMID 16479312, 32406909]; UBE2E3 [PMID 16479312, 32406909]; UBE2H [PMID 16479312, 32406909]; UBE2N [PMID 16479312, 32406909]; UBE2S [PMID 16479312, 32406909]; UBE2V2 [PMID 16479312, 32406909]; UBE3A [PMID 16479312, 32406909]; UBE3C [PMID 16479312, 32406909]; UBE4B [PMID 16479312, 32406909]; UBL5 [PMID 16479312, 32406909]; UBN2 [PMID 16479312, 32406909]; UBR2 [PMID 16479312, 32406909]; UBR4 [PMID 16479312, 32406909]; UBR5 [PMID 16479312, 32406909]; UBXN1 [PMID 16479312, 32406909]; UBXN2A [PMID 16479312, 32406909]; UFC1 [PMID 16479312, 32406909]; UFL1 [PMID 16479312, 32406909]; UGGT1 [PMID 16479312, 32406909].
SLCO1B1 changes the state of UGP2 [PMID 16479312, 32406909]; UGT2B7 [PMID 15821044, 16534140, 22022402]; UHMK1 [PMID 16479312, 32406909]; UHRF2 [PMID 16479312, 32406909]; ULBP1 [PMID 16479312, 32406909]; ULK1 [PMID 16479312, 32406909]; UMPS [PMID 16479312, 32406909]; UNC119B [PMID 16479312, 32406909]; UQCC2 [PMID 16479312, 32406909]; UQCC4 [PMID 16479312, 32406909]; UQCC6 [PMID 16479312, 32406909]; UQCR10 [PMID 16479312, 32406909]; UQCRB [PMID 16479312, 32406909]; UQCRC1 [PMID 16479312, 32406909]; UQCRH [PMID 16479312, 32406909]; UQCRQ [PMID 16479312, 32406909]; UROD [PMID 16479312, 32406909]; USP12 [PMID 16479312, 32406909]; USP25 [PMID 16479312, 32406909]; USP32P1 [PMID 16479312, 32406909]; USP35 [PMID 16479312, 32406909]; USP39 [PMID 16479312, 32406909]; USP4 [PMID 16479312, 32406909]; USP42 [PMID 16479312, 32406909]; USP46 [PMID 16479312, 32406909].
SLCO1B1 changes the state of USP47 [PMID 16479312, 32406909]; USP48 [PMID 16479312, 32406909]; USP53 [PMID 16479312, 32406909]; USP7 [PMID 16479312, 32406909]; USP9X [PMID 16479312, 32406909]; UTP11 [PMID 16479312, 32406909]; UTP15 [PMID 16479312, 32406909]; UVRAG [PMID 16479312, 32406909]; UXT [PMID 16479312, 32406909]; VAMP4 [PMID 16479312, 32406909]; VAPA [PMID 16479312, 32406909]; VASH2 [PMID 16479312, 32406909]; VAV2 [PMID 16479312, 32406909]; VCF2 [PMID 16479312, 32406909]; VDAC2 [PMID 16479312, 32406909]; VDAC3 [PMID 16479312, 32406909]; VDR [PMID 14525957, 15489543, 15578590, 15824121, 16484501, 16534140 and 16 more]; VEGFA [PMID 16479312, 17630318, 17973296, 19729006, 20153296, 23094058 and 5 more]; VHL [PMID 17973296, 24947867]; VIM [PMID 16479312, 32406909]; VPS13A [PMID 16479312, 32406909]; VPS13C [PMID 16479312, 32406909]; VPS13D [PMID 16479312, 32406909]; VPS29 [PMID 16479312, 32406909]; VPS41 [PMID 16479312, 32406909].
SLCO1B1 changes the state of VPS53 [PMID 16479312, 32406909]; VPS54 [PMID 16479312, 32406909]; VPS8 [PMID 16479312, 32406909]; VTA1 [PMID 16479312, 32406909]; WAC [PMID 16479312, 32406909]; WAPL [PMID 16479312, 32406909]; WASHC3 [PMID 16479312, 32406909]; WASHC4 [PMID 16479312, 32406909]; WASHC5 [PMID 16479312, 32406909]; WDFY1 [PMID 16479312, 32406909]; WDFY3 [PMID 16479312, 32406909]; WDHD1 [PMID 16479312, 32406909]; WDR11 [PMID 16479312, 32406909]; WDR44 [PMID 16479312, 32406909]; WDR5 [PMID 16479312, 32406909]; WDR54 [PMID 16479312, 32406909]; WDR62 [PMID 16479312, 32406909]; WDR70 [PMID 16479312, 32406909]; WDR75 [PMID 16479312, 32406909]; WDR89 [PMID 16479312, 32406909]; WNK1 [PMID 16479312, 32406909]; WRN [PMID 16479312, 32406909]; WWC3 [PMID 16479312, 32406909]; XBP1 [PMID 16479312, 19017364, 19428936, 22115781, 22215663, 24947867 and 1 more]; XDH [PMID 16479312, 32406909].
SLCO1B1 changes the state of XPO4 [PMID 16479312, 32406909]; XPOT [PMID 16479312, 32406909]; XPR1 [PMID 16479312, 32406909]; XRCC6 [PMID 16479312, 32406909]; XRN1 [PMID 16479312, 32406909]; YAP1 [PMID 16479312, 32406909]; YBX1 [PMID 16479312, 32406909]; YDJC [PMID 16479312, 32406909]; YEATS2 [PMID 16479312, 32406909]; YEATS4 [PMID 16479312, 32406909]; YJU2 [PMID 16479312, 32406909]; YLPM1 [PMID 16479312, 32406909]; YPEL2 [PMID 16479312, 32406909]; YPEL5 [PMID 16479312, 32406909]; YTHDC1 [PMID 16479312, 32406909]; YWHAB [PMID 16479312, 32406909]; YWHAE [PMID 16479312, 32406909]; ZBTB38 [PMID 16479312, 32406909]; ZBTB49 [PMID 16479312, 32406909]; ZC3H11A [PMID 16479312, 32406909]; ZC3H12C [PMID 16479312, 32406909]; ZC3H7A [PMID 16479312, 32406909]; ZCCHC10 [PMID 16479312, 32406909]; ZCCHC14 [PMID 16479312, 32406909]; ZCCHC17 [PMID 16479312, 32406909].
SLCO1B1 changes the state of ZCCHC2 [PMID 16479312, 32406909]; ZCCHC24 [PMID 16479312, 32406909]; ZCCHC7 [PMID 16479312, 32406909]; ZCRB1 [PMID 16479312, 32406909]; ZDHHC17 [PMID 16479312, 32406909]; ZEB1 [PMID 16479312, 32406909]; ZEB2 [PMID 16479312, 32406909]; ZFAND1 [PMID 16479312, 32406909]; ZFAND2A [PMID 16479312, 32406909]; ZFAND6 [PMID 16479312, 32406909]; ZFAT [PMID 16479312, 32406909]; ZFP1 [PMID 16479312, 32406909]; ZFP36 [PMID 16479312, 32406909]; ZFP82 [PMID 16479312, 32406909]; ZFPL1 [PMID 16479312, 32406909]; ZFR [PMID 16479312, 32406909]; ZFX [PMID 16479312, 32406909]; ZFYVE16 [PMID 16479312, 32406909]; ZFYVE26 [PMID 16479312, 32406909]; ZFYVE9 [PMID 16479312, 32406909]; ZKSCAN1 [PMID 16479312, 32406909]; ZMIZ1 [PMID 16479312, 32406909]; ZMYM1 [PMID 16479312, 32406909]; ZMYM2 [PMID 16479312, 32406909]; ZMYM4 [PMID 16479312, 32406909].
SLCO1B1 changes the state of ZMYND8 [PMID 16479312, 32406909]; ZNF106 [PMID 16479312, 32406909]; ZNF133 [PMID 16479312, 32406909]; ZNF136 [PMID 16479312, 32406909]; ZNF14 [PMID 16479312, 32406909]; ZNF142 [PMID 16479312, 32406909]; ZNF160 [PMID 16479312, 32406909]; ZNF165 [PMID 16479312, 32406909]; ZNF17 [PMID 16479312, 32406909]; ZNF185 [PMID 16479312, 32406909]; ZNF217 [PMID 16479312, 32406909]; ZNF277 [PMID 16479312, 32406909]; ZNF284 [PMID 16479312, 32406909]; ZNF317 [PMID 16479312, 32406909]; ZNF318 [PMID 16479312, 32406909]; ZNF331 [PMID 16479312, 32406909]; ZNF37A [PMID 16479312, 32406909]; ZNF37BP [PMID 16479312, 32406909]; ZNF385D [PMID 16479312, 32406909]; ZNF407 [PMID 16479312, 32406909]; ZNF415 [PMID 16479312, 32406909]; ZNF426 [PMID 16479312, 32406909]; ZNF430 [PMID 16479312, 32406909]; ZNF432 [PMID 16479312, 32406909]; ZNF443 [PMID 16479312, 32406909].
SLCO1B1 changes the state of ZNF45 [PMID 16479312, 32406909]; ZNF462 [PMID 16479312, 32406909]; ZNF468 [PMID 16479312, 32406909]; ZNF490 [PMID 16479312, 32406909]; ZNF507 [PMID 16479312, 32406909]; ZNF525 [PMID 16479312, 32406909]; ZNF543 [PMID 16479312, 32406909]; ZNF558 [PMID 16479312, 32406909]; ZNF567 [PMID 16479312, 32406909]; ZNF593 [PMID 16479312, 32406909]; ZNF598 [PMID 16479312, 32406909]; ZNF605 [PMID 16479312, 32406909]; ZNF610 [PMID 16479312, 32406909]; ZNF611 [PMID 16479312, 32406909]; ZNF614 [PMID 16479312, 32406909]; ZNF615 [PMID 16479312, 32406909]; ZNF616 [PMID 16479312, 32406909]; ZNF638 [PMID 16479312, 32406909]; ZNF669 [PMID 16479312, 32406909]; ZNF684 [PMID 16479312, 32406909]; ZNF699 [PMID 16479312, 32406909]; ZNF704 [PMID 16479312, 32406909]; ZNF711 [PMID 16479312, 32406909]; ZNF721 [PMID 16479312, 32406909]; ZNF75A [PMID 16479312, 32406909].
SLCO1B1 changes the state of ZNF799 [PMID 16479312, 32406909]; ZNF800 [PMID 16479312, 32406909]; ZNF845 [PMID 16479312, 32406909]; ZNF846 [PMID 16479312, 32406909]; ZNFX1 [PMID 16479312, 32406909]; ZRANB1 [PMID 16479312, 32406909]; ZRANB2 [PMID 16479312, 32274925]; ZSWIM6 [PMID 16479312, 32406909]; ZWINT [PMID 16479312, 32406909]; ZXDC [PMID 16479312, 32406909]; ZYG11B [PMID 16479312, 32406909]; ZYX [PMID 16479312, 32406909]; ZZEF1 [PMID 16479312, 32406909]; ZZZ3 [PMID 16479312, 32406909].
SLCO1B1 controls consumption of Arsenic [PMID 23970802]; Repaglinide [PMID 15961978].
SLCO1B1 controls production of cholic acid [PMID 22022402]; dimethylarsinic acid [PMID 23970802]; enalapril [PMID 21665049]; enalaprilat dihydrate [PMID 21665049]; glycocholic acid [PMID 22022402]; lithocholic acid [PMID 22022402]; methotrexate [PMID 24712521]; methylarsonic acid [PMID 23970802]; nitrogen dioxide [PMID 29681089]; stigmasterol [PMID 22022402]; taurochenodeoxycholic acid [PMID 22022402]; taurocholic acid [PMID 22022402]; taurolithocholic acid [PMID 22022402].
SLCO1B1 has its expression controlled by IL1B [PMID 15382119]; NOG [PMID 27188386].
SLCO1B1 has its state changed by ABCB11 [PMID 11179459, 11557132, 15901796, 19223659, 20147439, 20829430 and 3 more]; ABCC3 [PMID 30639138, 31254566]; CAV1 [PMID 14647059, 31254566]; CAV2 [PMID 14647059, 31254566]; IL1B [PMID 30876886, 31254566]; IL6 [PMID 30876886, 31254566]; NR1H4 [PMID 22961653, 31254566]; SLC10A1 [PMID 19464309, 23850984, 25106415, 25862123, 27450509, 27989701 and 3 more]; SLC51A [PMID 31254566, 32294204]; SLC51B [PMID 31254566, 32294204]; SLCO1B3 [PMID 19464309, 30639138, 31254566]; SLCO2B1 [PMID 24285294, 31254566]; TNF [PMID 30876886, 31254566].
SLCO1B1 is affected by (+)-catechin [PMID 24763279]; (S)-naringenin [PMID 22394605]; 1,2,5,6,9,10-hexabromocyclododecane [PMID 36572169]; 2',7'-dichlorofluorescein; 2,2',4,4',5,6'-Hexabromodiphenyl ether [PMID 20176623]; 2,2',4,4'-Tetrabromodiphenyl ether [PMID 20176623]; 2,3,7,8-tetrachlorodibenzodioxine [PMID 26159488, 27450509]; 3,3',5,5'-tetrabromobisphenol A [PMID 27989701]; 4-(N-nitrosomethylamino)-1-(3-pyridyl)butan-1-one [PMID 27450509]; AB-Fubinaca [PMID 33050066]; Clofop [PMID 16316932]; Licochalcone A [PMID 32259555]; MK 571 [PMID 16316932]; N(alpha)-methyl-L-tryptophan [PMID 31054353]; N-benzyloxycarbonyl-L-leucyl-L-leucyl-L-leucinal [PMID 31254566]; Repaglinide [PMID 23121773]; Rosiglitazone [PMID 23121773]; Triptolide [PMID 34958783]; aflatoxin B1 [PMID 20106945, 22100608]; aldehyde [PMID 25014914]; apigenin [PMID 22394605]; atazanavir sulfate [PMID 32152650, 33819548]; atorvastatin [PMID 15616150]; bafilomycin A1 [PMID 26750564]; belinostat [PMID 26272509, 27188386].
SLCO1B1 is affected by benzo[a]pyrene [PMID 32234424]; bezafibrate [PMID 16316932]; bilirubin IXalpha [PMID 15382119, 19560444]; biliverdin [PMID 19560444]; biochanin A [PMID 32259555]; biphenyl-4-amine [PMID 27450509]; bis(2-ethylhexyl) phthalate [PMID 31163220]; bisphenol A [PMID 27989701]; bisphenol F [PMID 27989701]; bosentan [PMID 29761207]; bromosulfophthalein [PMID 20171238, 21661758, 25106415, 26134461, 27450509, 27989701 and 1 more]; budesonide [PMID 21430235]; butanal [PMID 26079696]; carbamazepine [PMID 17112801]; celastrol [PMID 34958783]; chenodeoxycholic acid [PMID 27174168, 32152650, 33819548]; chloroquine [PMID 26750564]; cisplatin [PMID 27392435]; clarithromycin [PMID 21430235]; clorgyline [PMID 19691856]; cyazofamid [PMID 32003934]; cyclosporin A [PMID 16316932, 20106945, 21430235, 27989131, 32152650, 32253466 and 1 more]; dehydroepiandrosterone sulfate [PMID 26134461]; deoxycholic acid [PMID 32152650, 33819548]; dorsomorphin [PMID 27188386].
SLCO1B1 is affected by endosulfan [PMID 26159488]; estrone 3-sulfate [PMID 34958783]; fusidic acid [PMID 26888941, 27676153]; gemfibrozil [PMID 16316932]; glimepiride [PMID 23121773]; glyburide [PMID 23121773]; glycochenodeoxycholic acid [PMID 32152650, 33819548]; glycocholic acid [PMID 32152650, 33819548]; glycodeoxycholic acid [PMID 32152650, 33819548]; glycolithocholic acid; hispidulin [PMID 32259555]; isoliquiritigenin [PMID 32259555]; kaempferol [PMID 22394605, 32259555]; ketoconazole [PMID 16608920]; lovastatin [PMID 15616150]; luteolin [PMID 32259555]; mesoporphyrins [PMID 19560444]; monensin A [PMID 26750564]; naringin [PMID 22394605]; nateglinide [PMID 23121773]; nefazodone [PMID 32152650, 33819548]; obeticholic acid [PMID 27939613]; okadaic acid [PMID 31926150]; p-cresol sulfate [PMID 30639138]; paracetamol [PMID 29067470, 33819548].
SLCO1B1 is affected by pentanal [PMID 26079696]; perfluorodecanoic acid [PMID 35337807]; perfluorododecanoic acid [PMID 35337807]; perfluorohexanesulfonic acid [PMID 35337807]; perfluorononanoic acid [PMID 32588087]; perfluorooctane-1-sulfonic acid [PMID 32253466, 35337807]; perfluorooctanesulfonamide [PMID 35337807]; perfluorooctanoic acid [PMID 32253466, 35337807]; pioglitazone [PMID 23121773]; pravastatin [PMID 21430235]; propanal [PMID 26079696]; propiconazole [PMID 36291160]; protoporphyrins [PMID 19560444]; pyrrolizidine alkaloid [PMID 26100227]; quercetin [PMID 22394605]; rifampicin [PMID 15670600, 16479312, 16837569, 21430235, 23564645, 26750564 and 6 more]; rifamycin SV [PMID 15616150]; rutin [PMID 22394605]; silicon dioxide [PMID 25895662]; simvastatin [PMID 15616150]; sinensetin [PMID 32259555]; sodium arsenite [PMID 29301061]; sulfluramid [PMID 35337807]; tartrazine [PMID 33819548]; taurocholic acid [PMID 26134461].
SLCO1B1 is affected by triclosan [PMID 33819548, 34681664]; trospium chloride [PMID 25466967]; valproic acid [PMID 26272509, 27188386, 29154799]; wilforgine [PMID 34958783]; wilforine [PMID 34958783].